Protoheme biosynthesis in Bacillus cereus (strain AH820)

Class: Porphyrin-containing compound metabolism

Member: Coproheme decarboxylase, gene chdC (BCAH820_5483), UniProt B7JHL3, EC 1.3.98.5
  Fe-coproporphyrin III + 2 H2O2 + 2 H(+) => heme b + 2 CO2 + 4 H2O [RHEA:56516]
  Fe-coproporphyrin III + H2O2 + H(+) => harderoheme III + CO2 + 2 H2O [RHEA:57940]
  harderoheme III + H2O2 + H(+) => heme b + CO2 + 2 H2O [RHEA:57944]
  Cofactors: Fe-coproporphyrin III
  Evidence for the pathway: by sequence model
